EC 4.3.2.11: (3R)-3-[(carboxylmethyl)amino]fatty acid synthase (BRENDA)
MetaCyc pathways: (3R)-N-[(2S)-1-hydroxy-6-[(3R)-3-isocyanobutanamido]hexan-2-yl]-3-isocyanobutanamide biosynthesis